Candidate Homo sapiens genes, from OCR of the figure and alias matching: ATP8A2, WDTC1, PLK3, OTOR, PAEP, PREP, PTPN22, LDHA, LDHB, LDHC, CXCR1

Caption: Schematic diagram of Rubisco carbon capture to produce d-lactate in E. coli. PRK, phosphoribulokinase, Rubisco, ribulose-1,5-bisphosphate carboxylase/ oxygenase, LDH, Lactate dehydrogenase, RuBP, ribulose 1,5-bisphosphate, 3PGA, 3-phosphoglycerate, PEP, phosphoenolpyruvate. “X” on the dotted arrows indicates that metabolic pathway was blocked. The skull and crossbones on the right side of RuBP indicates the toxicity induced by accumulation of RuBP. Orange quadrant of carboxyl carbon of the d-lactate indicates the exact position where the carbon of CO2 is captured, and one out of four d-lactate produced, theoretically, would have captured carbon in that position
Paper: Discovery of a readily heterologously expressed Rubisco from the deep sea with potential for CO2 capture. Junli Zhang, et al. Bioresour Bioprocess. 2021 Dec;8(1):86. PMC10992382, F4
Pathway figure: A readily heterologously expressed Rubisco from the deep sea with potential for CO2 capture
